MNXR119787: phosphatidate phosphatase

Reaction: 2 H(+) (MNXM1) + DG(18:0/16:0/0:0) (MNXM49510) + phosphate (MNXM9) = (2R)-2-(Palmitoyloxy)-3-(phosphonooxy)propyl stearate (MNXM66630) + H2O (WATER)
Mass and charge balanced.
Compounds:
- H(+) (MNXM1; mnx:PROTON), H, charge 1, SMILES [H+]
- DG(18:0/16:0/0:0) (MNXM49510; chebi:88529), C37H72O5, charge 0, SMILES CCCCCCCCCCCCCCCCCC(=O)OC[C@H](CO)OC(=O)CCCCCCCCCCCCCCC
- phosphate (MNXM9; chebi:43474), HO4P, charge -2, SMILES [H]OP(=O)([O-])[O-]
- (2R)-2-(Palmitoyloxy)-3-(phosphonooxy)propyl stearate (MNXM66630; chebi:176708), C37H73O8P, charge 0, SMILES CCCCCCCCCCCCCCCCCC(=O)OC[C@H](COP(=O)(O)O)OC(=O)CCCCCCCCCCCCCCC
- H2O (WATER; mnx:WATER), H2O, charge 0, SMILES [H]O[H]
EC numbers: 3.1.3.4 (phosphatidate phosphatase)

The same reaction in each source database:
- MetaCyc RXN-16030: 1-stearoyl-2-palmitoyl-sn-glycerol 3-phosphate + H2O = 1-stearoyl-2-palmitoyl-sn-glycerol + phosphate
- ModelSEED rxn40711: H2O + 1-stearoyl-2-palmitoyl-sn-glycerol 3-phosphate = Phosphate + 1-stearoyl-2-palmitoyl-glycerol
